pifithrin-beta
organism not stated, Comparative Toxicogenomics Database, MeSH C558699

Effects on cell and tissue processes:
- pifithrin-beta inhibits the reaction [[Manganese co-treated with NGF protein] results in increased apoptotic process], in PC12 Cells (PMID 25448048)
- pifithrin-beta inhibits the reaction [[Manganese co-treated with NGF protein] results in increased hydrogen peroxide biosynthetic process], in PC12 Cells (PMID 25448048)
- pifithrin-beta inhibits the reaction [[Manganese co-treated with NGF protein] results in increased reactive oxygen species metabolic process], in PC12 Cells (PMID 25448048)
- pifithrin-beta inhibits the reaction [[Manganese co-treated with NGF protein] affects regulation of mitochondrial membrane potential], in PC12 Cells (PMID 25448048)
